Compound: TCA-sodium
KEGG compound C18808
Also called: Trichloroacetic acid sodium

## Properties
- Formula: C2Cl3O2. Na
- Exact mass: 183.8862
- Mol weight: 185.36

## Classification
- Pesticides > Pesticides > Herbicides > Others

## Cross-references
- CAS: 650-51-1
- PubChem: 124489482
- ChEBI: 81976
